iYS854: Biomass and maintenance functions
Organism: Staphylococcus aureus subsp. aureus USA300_TCH1516
14 reactions.

- ATP + H2O -> ADP + H+ + Phosphate in the cytosol. ATP maintenance requirement (EC 3.6.1.5, 3.6.3.34, 3.6.3.20, 3.6.3.53, 3.6.3.8, 3.6.3.32, 3.6.4.12, 3.6.3.48, 3.6.3.40, 3.6.3.9, 3.6.3.23, 3.6.3.22, 3.6.3.54, 3.6.3.1, 3.6.1.8, 3.6.3.29, 3.6.3.17, 3.6.3.50, 3.6.3.39, 3.6.3.19, 3.6.3.4, 3.6.3.35, 3.6.3.16, 3.6.4.4, 3.6.3.37, 3.6.4.8, 3.6.3.31, 3.6.3.6, 3.6.4.5, 3.6.3.52, 3.6.3.2, 3.6.3.14, 3.6.3.51, 3.6.3.25, 3.6.3.38, 3.6.3.33, 3.6.3.43, 3.6.4.10, 3.6.4.13, 3.6.3.3, 3.6.3.10, 3.6.3.24, 3.6.3.44, 3.6.3.15, 3.6.3.5, 3.6.1.3, 3.6.1.15, 3.6.4.2, 3.6.4.3, 3.6.3.42, 3.6.3.11, 3.6.3.28, 3.6.3.30, 3.6.4.1, 3.6.4.11, 3.6.3.47, 3.6.4.6, 3.6.3.36, 3.6.3.21, 3.6.3.12, 3.6.3.18, 3.6.3.26, 3.6.3.27, 3.6.3.7, 3.6.4.9, 3.6.4.7, 3.6.3.46, 3.6.3.41, 3.6.3.49), no gene assigned.
- 0.00874624 Peptidoglycan bound wall teichoic acid [wildtype staph aureus] + 0.0083138 Peptidoglycan bound wall teichoic acid (alanine charged) [wildtype staph aureus] + 0.00762328 Peptidoglycan bound wall teichoic acid (N-acetyl-glucosamine charged) [wildtype staph aureus] -> 1gCELLWALL2 [cytosol]. BIOMASS_CELLWALL, no gene assigned.
- 1gCELLWALL2 + 1gDNA2 + 1gLIPIDS2 + 1gMeasuredSolutes2 + 1gOtherSolutes2 + 1gPROTEIN2 + 1gRNA2 -> in the cytosol. BIOMASS_iYS_wild_type, no gene assigned.
- 0.000223 10-Formyltetrahydrofolate + 2.5e-05 [2Fe-2S] iron-sulfur cluster + 0.000248 [4Fe-4S] iron-sulfur cluster + 0.000223 5-Methyltetrahydrofolate + 2e-06 Biotin + 0.004952 Calcium + 0.000223 Chorismate + 0.004952 Chloride + 2.4e-05 Co2+ + 0.000674 Copper + 0.006388 Fe2+ + 0.007428 Iron (Fe3+) + 70.0288 H2O + 0.000223 Heme O + 0.18569 Potassium + 3e-06 Lipoate (protein bound) + 0.008253 Magnesium + 0.000658 Manganese + 7e-06 Molybdate + 1.9895 Sodium + 0.012379 Ammonium + 0.000307 Nickel + 0.000223 Protoheme + 0.03327 Putrescine + 0.000223 Riboflavin + 0.004126 Sulfate + 0.000223 Thiamin + 0.000223 Thiamine diphosphate + 0.000324 Zinc -> 1gUnmeasuredSolutes + 75.3772 H+ + 75.3732 Phosphate in the cytosol. BIOMASS_UnmeasuredSOLUTES, no gene assigned.
- 0.0321207 DATP + 0.0170583 DCTP + 0.0149639 DGTP + 0.0334616 DTTP -> 1gDNA2 in the cytosol. BIOMASS_DNA_1, no gene assigned.
- 1gDNA2 + 1gLIPIDSr + 1gOtherSolutes_r + 1gPROTEIN2 + 1gRNA2 -> in the cytosol. BIOMASS_iYS_reduced, no gene assigned. Closed in the default model.
- 0.00262322 1,2-diacyl-3-O-(beta-D-glucopyranosyl-(1->6)-O-beta-D-glucopyranosyl)-sn-glycerol [cytosol] + 0.00114134 Lipoteichoic acid [wildtype staph aureus] + 0.00286984 Cardiolipin (MRSA); bisphosphatidylglycerol [cytosol] + 0.0109371 1,2-diacyl-sn-glycerol 3-phosphate (MRSA) [cytosol] + 0.00493631 Menaquinone 7 [cytosol] + 0.021209 L-1-phosphatidyl-sn-glycerol (MRSA) [cytosol] + 0.00236326 2-O-D-alanyl-1-O-phosphatidylglycerolysine [cytosol] -> 1gLIPIDS2 [cytosol]. BIOMASS_LIPIDS_wild_type, no gene assigned.
- 1.22133e-06 (S)-2-[5-Amino-1-(5-phospho-D-ribosyl)imidazole-4-carboxamido]succinate + 0.000251158 Acetyl-CoA + 0.00326734 ADP + 0.000118895 ADPribose + 4.07473e-05 5-Amino-1-(5-Phospho-D-ribosyl)imidazole-4-carboxamide + 4.28647e-05 5-amino-1-(5-phospho-D-ribosyl)imidazole + 0.000911653 AMP + 0.0173724 ATP + 0.000832022 CDP + 0.000440384 CDPglycerol + 0.000600865 CMP + 0.00022161 CoA + 0.00228904 CTP + 1.20343e-05 DADP + 4.61533e-06 DAMP + 9.5015e-05 DATP + 1.35283e-05 DCDP + 1.673e-06 DCMP + 0.00021381 DCTP + 0.000109048 DGDP + 1e-06 DGMP + 1.16033e-06 DGTP + 4.23667e-06 DIDP; 2'-deoxyinosine-5'-diphosphate(3-) + 7.46e-07 DIMP C10H12N4O7P + 8.7751e-05 DTDP + 0.000829147 DTTP + 1.9085e-05 D-Erythrose 4-phosphate + 0.0107579 D-Fructose 6-phosphate + 4.36053e-05 FAD + 0.00302504 D-Fructose 1,6-bisphosphate + 1.53733e-05 FMN + 0.00656511 D-Glucose 6-phosphate + 1.01913e-05 N1-(5-Phospho-D-ribosyl)glycinamide + 0.000140997 GDP + 1e-06 GMP + 0.000852644 GTP + 0.000827139 IMP + 0.000143479 Malonyl CoA + 1.09973e-05 NAD+ + 1.83333e-07 NADH + 3.29583e-05 NADP+ + 4.0375e-05 NADPH + 2.39667e-07 5-Phospho-beta-D-ribosylamine + 0.000192739 5-Phospho-alpha-D-ribose 1-diphosphate + 1.6527e-05 Reduced riboflavin + 0.000204374 Sedoheptulose 1,7-bisphosphate + 4.1923e-05 Sedoheptulose 7-phosphate + 5.23233e-06 Succinyl-CoA + 0.000386461 UDP-N-acetyl-D-glucosamine + 1.23583e-05 UDP-N-acetyl-D-mannosamine + 1.07153e-05 UDP-N-acetylmuramoyl-L-alanine + 6.32867e-06 UDP-N-acetylmuramoyl-L-alanyl-D-glutamate + 7.73333e-08 UDP-N-acetyl-alpha-D-muramoyl-L-alanyl-gamma-D-glutamyl-L-lysine + 1.3655e-05 UDP-N-acetyl-alpha-D-muramoyl-L-alanyl-gamma-D-glutamyl-L-lysyl-D-alanyl-D-alanine + 0.000181107 UDP-N-acetylmuramate + 0.00023124 Undecaprenyl phosphate + 0.000930858 UDP + 0.000177274 UDPglucose + 0.0024941 UMP + 0.00738152 UTP -> 1gMeasuredSolutes2 in the cytosol. BIOMASS_MeasuredSOLUTES_CDMG, no gene assigned.
- 0.000223 10-Formyltetrahydrofolate + 2.5e-05 [2Fe-2S] iron-sulfur cluster + 0.000248 [4Fe-4S] iron-sulfur cluster + 0.000223 5-Methyltetrahydrofolate + 2e-06 Biotin + 0.000223 Chorismate + 0.004952 Chloride + 0.006388 Fe2+ + 0.007428 Iron (Fe3+) + 0.000223 Heme O + 0.18569 Potassium + 3e-06 Lipoate (protein bound) + 0.008253 Magnesium + 0.000658 Manganese + 7e-06 Molybdate + 1.9895 Sodium + 0.012379 Ammonium + 0.000223 Protoheme + 0.03327 Putrescine + 0.000223 Riboflavin + 0.004126 Sulfate + 0.000223 Thiamin + 0.000223 Thiamine diphosphate + 0.000324 Zinc -> 1gOtherSolutes2 in the cytosol. BIOMASS_OtherSOLUTES_wild_type, no gene assigned.
- 0.423632 L-Alanyl-tRNA(Ala) + 0.0918089 L-Arginyl-tRNA(Arg) + 0.197582 L-Asparaginyl-tRNA(Asn) + 0.218521 L-Aspartyl-tRNA(Asp) + 0.0209808 L-Cysteinyl-tRNA(Cys) + 0.12695 L-Glutaminyl-tRNA(Gln) + 0.236004 L-Glutamyl-tRNA(Glu) + 0.489884 Glycyl-tRNA(Gly) + 0.0602471 L-Histidyl-tRNA(His) + 0.265789 L-Isoleucyl-tRNA(Ile) + 0.296138 L-Leucyl-tRNA(Leu) + 0.233693 L-Lysine-tRNA (Lys) + 0.0760398 L-Methionyl-tRNA (Met) + 0.11429 L-Phenylalanyl-tRNA(Phe) + 0.149975 L-Prolyl-tRNA(Pro) + 0.255602 L-Seryl-tRNA(Ser) + 0.217279 L-Threonyl-tRNA(Thr) + 0.0153399 L-Tryptophanyl-tRNA(Trp) + 0.0762944 L-Tyrosyl-tRNA(Tyr) + 0.286922 L-Valyl-tRNA(Val) -> 1gPROTEIN2 + 0.423632 TRNA(Ala) + 0.0918089 TRNA(Arg) + 0.197582 TRNA Asn + 0.218521 TRNA(Asp) + 0.0209808 TRNA(Cys) + 0.362954 TRNA (Glu) + 0.489884 TRNA(Gly) + 0.0602471 TRNA(His) + 0.265789 TRNA(Ile) + 0.296138 TRNA(Leu) + 0.233693 TRNA(Lys) + 0.0760398 TRNA(Met) + 0.11429 TRNA(Phe) + 0.149975 TRNA(Pro) + 0.255602 TRNA(Ser) + 0.217279 TRNA(Thr) + 0.0153399 TRNA(Trp) + 0.0762944 TRNA(Tyr) + 0.286922 TRNA(Val) in the cytosol. BIOMASS_PROTEIN_1, no gene assigned.
- 0.128419 ATP + 0.0644673 CTP + 0.0708887 GTP + 0.110908 UTP -> 1gRNA2 in the cytosol. BIOMASS_RNA_1, no gene assigned.
- 0.000223 10-Formyltetrahydrofolate [cytosol] + 1.22133e-06 (S)-2-[5-Amino-1-(5-phospho-D-ribosyl)imidazole-4-carboxamido]succinate [cytosol] + 2.5e-05 [2Fe-2S] iron-sulfur cluster [cytosol] + 0.00262322 1,2-diacyl-3-O-(beta-D-glucopyranosyl-(1->6)-O-beta-D-glucopyranosyl)-sn-glycerol [cytosol] + 0.000248 [4Fe-4S] iron-sulfur cluster [cytosol] + 0.000223 5-Methyltetrahydrofolate [cytosol] + 0.00114134 Lipoteichoic acid [wildtype staph aureus] + 0.00874624 Peptidoglycan bound wall teichoic acid [wildtype staph aureus] + 0.0083138 Peptidoglycan bound wall teichoic acid (alanine charged) [wildtype staph aureus] + 0.00762328 Peptidoglycan bound wall teichoic acid (N-acetyl-glucosamine charged) [wildtype staph aureus] + 0.000251158 Acetyl-CoA [cytosol] + 0.00326734 ADP [cytosol] + 0.000118895 ADPribose [cytosol] + 4.07473e-05 5-Amino-1-(5-Phospho-D-ribosyl)imidazole-4-carboxamide [cytosol] + 4.28647e-05 5-amino-1-(5-phospho-D-ribosyl)imidazole [cytosol] + 0.423632 L-Alanyl-tRNA(Ala) [cytosol] + 0.000911653 AMP [cytosol] + 0.0918089 L-Arginyl-tRNA(Arg) [cytosol] + 0.197582 L-Asparaginyl-tRNA(Asn) [cytosol] + 0.218521 L-Aspartyl-tRNA(Asp) [cytosol] + 0.145791 ATP [cytosol] + 2e-06 Biotin [cytosol] + 0.000832022 CDP [cytosol] + 0.000440384 CDPglycerol [cytosol] + 0.000223 Chorismate [cytosol] + 0.004952 Chloride [cytosol] + 0.00286984 Cardiolipin (MRSA); bisphosphatidylglycerol [cytosol] + 0.000600865 CMP [cytosol] + 0.00022161 CoA [cytosol] + 0.0667564 CTP [cytosol] + 0.0209808 L-Cysteinyl-tRNA(Cys) [cytosol] + 1.20343e-05 DADP [cytosol] + 0.0109371 1,2-diacyl-sn-glycerol 3-phosphate (MRSA) [cytosol] + 4.61533e-06 DAMP [cytosol] + 0.0322157 DATP [cytosol] + 1.35283e-05 DCDP [cytosol] + 1.673e-06 DCMP [cytosol] + 0.0172722 DCTP [cytosol] + 0.000109048 DGDP [cytosol] + 1e-06 DGMP [cytosol] + 0.0149651 DGTP [cytosol] + 4.23667e-06 DIDP; 2'-deoxyinosine-5'-diphosphate(3-) [cytosol] + 7.46e-07 DIMP C10H12N4O7P [cytosol] + 8.7751e-05 DTDP [cytosol] + 0.0342907 DTTP [cytosol] + 1.9085e-05 D-Erythrose 4-phosphate [cytosol] + 0.0107579 D-Fructose 6-phosphate [cytosol] + 4.36053e-05 FAD [cytosol] + 0.00302504 D-Fructose 1,6-bisphosphate [cytosol] + 0.006388 Fe2+ [cytosol] + 0.007428 Iron (Fe3+) [cytosol] + 1.53733e-05 FMN [cytosol] + 0.00656511 D-Glucose 6-phosphate [cytosol] + 1.01913e-05 N1-(5-Phospho-D-ribosyl)glycinamide [cytosol] + 0.000140997 GDP [cytosol] + 0.12695 L-Glutaminyl-tRNA(Gln) [cytosol] + 0.236004 L-Glutamyl-tRNA(Glu) [cytosol] + 0.489884 Glycyl-tRNA(Gly) [cytosol] + 1e-06 GMP [cytosol] + 0.0717414 GTP [cytosol] + 0.000223 Heme O [cytosol] + 0.0602471 L-Histidyl-tRNA(His) [cytosol] + 0.265789 L-Isoleucyl-tRNA(Ile) [cytosol] + 0.000827139 IMP [cytosol] + 0.18569 Potassium [cytosol] + 0.296138 L-Leucyl-tRNA(Leu) [cytosol] + 3e-06 Lipoate (protein bound) [cytosol] + 0.233693 L-Lysine-tRNA (Lys) [cytosol] + 0.000143479 Malonyl CoA [cytosol] + 0.0760398 L-Methionyl-tRNA (Met) [cytosol] + 0.008253 Magnesium [cytosol] + 0.000658 Manganese [cytosol] + 7e-06 Molybdate [cytosol] + 0.00493631 Menaquinone 7 [cytosol] + 1.9895 Sodium [cytosol] + 1.09973e-05 NAD+ [cytosol] + 1.83333e-07 NADH [cytosol] + 3.29583e-05 NADP+ [cytosol] + 4.0375e-05 NADPH [cytosol] + 0.012379 Ammonium [cytosol] + 0.021209 L-1-phosphatidyl-sn-glycerol (MRSA) [cytosol] + 0.00236326 2-O-D-alanyl-1-O-phosphatidylglycerolysine [cytosol] + 0.000223 Protoheme [cytosol] + 0.11429 L-Phenylalanyl-tRNA(Phe) [cytosol] + 2.39667e-07 5-Phospho-beta-D-ribosylamine [cytosol] + 0.149975 L-Prolyl-tRNA(Pro) [cytosol] + 0.000192739 5-Phospho-alpha-D-ribose 1-diphosphate [cytosol] + 0.03327 Putrescine [cytosol] + 1.6527e-05 Reduced riboflavin [cytosol] + 0.000223 Riboflavin [cytosol] + 0.000204374 Sedoheptulose 1,7-bisphosphate [cytosol] + 4.1923e-05 Sedoheptulose 7-phosphate [cytosol] + 0.255602 L-Seryl-tRNA(Ser) [cytosol] + 0.004126 Sulfate [cytosol] + 5.23233e-06 Succinyl-CoA [cytosol] + 0.000223 Thiamin [cytosol] + 0.000223 Thiamine diphosphate [cytosol] + 0.217279 L-Threonyl-tRNA(Thr) [cytosol] + 0.0153399 L-Tryptophanyl-tRNA(Trp) [cytosol] + 0.0762944 L-Tyrosyl-tRNA(Tyr) [cytosol] + 0.000386461 UDP-N-acetyl-D-glucosamine [cytosol] + 1.23583e-05 UDP-N-acetyl-D-mannosamine [cytosol] + 1.07153e-05 UDP-N-acetylmuramoyl-L-alanine [cytosol] + 6.32867e-06 UDP-N-acetylmuramoyl-L-alanyl-D-glutamate [cytosol] + 7.73333e-08 UDP-N-acetyl-alpha-D-muramoyl-L-alanyl-gamma-D-glutamyl-L-lysine [cytosol] + 1.3655e-05 UDP-N-acetyl-alpha-D-muramoyl-L-alanyl-gamma-D-glutamyl-L-lysyl-D-alanyl-D-alanine [cytosol] + 0.000181107 UDP-N-acetylmuramate [cytosol] + 0.00023124 Undecaprenyl phosphate [cytosol] + 0.000930858 UDP [cytosol] + 0.000177274 UDPglucose [cytosol] + 0.0024941 UMP [cytosol] + 0.118289 UTP [cytosol] + 0.286922 L-Valyl-tRNA(Val) [cytosol] + 0.000324 Zinc [cytosol] -> 0.423632 TRNA(Ala) [cytosol] + 0.0918089 TRNA(Arg) [cytosol] + 0.197582 TRNA Asn [cytosol] + 0.218521 TRNA(Asp) [cytosol] + 0.0209808 TRNA(Cys) [cytosol] + 0.362954 TRNA (Glu) [cytosol] + 0.489884 TRNA(Gly) [cytosol] + 0.0602471 TRNA(His) [cytosol] + 0.265789 TRNA(Ile) [cytosol] + 0.296138 TRNA(Leu) [cytosol] + 0.233693 TRNA(Lys) [cytosol] + 0.0760398 TRNA(Met) [cytosol] + 0.11429 TRNA(Phe) [cytosol] + 0.149975 TRNA(Pro) [cytosol] + 0.255602 TRNA(Ser) [cytosol] + 0.217279 TRNA(Thr) [cytosol] + 0.0153399 TRNA(Trp) [cytosol] + 0.0762944 TRNA(Tyr) [cytosol] + 0.286922 TRNA(Val) [cytosol]. BIOMASS_WT_lumped, no gene assigned.
- 0.000223 10-Formyltetrahydrofolate + 2.5e-05 [2Fe-2S] iron-sulfur cluster + 0.000248 [4Fe-4S] iron-sulfur cluster + 0.000223 5-Methyltetrahydrofolate + 2e-06 Biotin + 0.000223 Chorismate + 0.004952 Chloride + 0.006388 Fe2+ + 0.007428 Iron (Fe3+) + 0.18569 Potassium + 3e-06 Lipoate (protein bound) + 0.008253 Magnesium + 0.000658 Manganese + 1.9895 Sodium + 0.012379 Ammonium + 0.000223 Protoheme + 0.03327 Putrescine + 0.000223 Riboflavin + 0.004126 Sulfate + 0.000223 Thiamin + 0.000223 Thiamine diphosphate + 0.000324 Zinc -> 1gOtherSolutes_r in the cytosol. BIOMASS_OtherSOLUTES_reduced, no gene assigned.
- 0.00262322 1,2-diacyl-3-O-(beta-D-glucopyranosyl-(1->6)-O-beta-D-glucopyranosyl)-sn-glycerol + 0.0109371 1,2-diacyl-sn-glycerol 3-phosphate (MRSA) + 0.021209 L-1-phosphatidyl-sn-glycerol (MRSA) + 0.00236326 2-O-D-alanyl-1-O-phosphatidylglycerolysine -> 1gLIPIDSr in the cytosol. BIOMASS_LIPIDS_reduced, no gene assigned.